A KEGG ortholog group

Functional classification:
KEGG Orthology (KO) > Brite Hierarchies > Viral protein families > Viral proteins
KEGG Orthology (KO) > Brite Hierarchies > Viral protein families > Viral fusion proteins
Viral proteins > +ssRNA viruses > Coronavirus
Viral fusion proteins > Class I fusion proteins > Coronaviridae
Virus entry [br03220.html] > Viral entry protein - human receptor protein interactions
Virus entry: animal viruses [br03222.html] > Entry protein - receptor protein interactions
Virus entry: animal viruses [br03222.html] > Entry protein - non-protein receptor interactions

This ortholog is Coronaviridae (excluding betacoronavirus) spike glycoprotein.
KEGG ortholog K19254
Symbol: S

References:
Raabe T et al. Nucleotide sequence of the gene encoding the spike glycoprotein of human coronavirus HCV 229E. J Gen Virol 71 ( Pt 5):1065-73 (1990) PMID:2345367
Yeager CL et al. Human aminopeptidase N is a receptor for human coronavirus 229E. Nature 357:420-2 (1992) PMID:1350662
